Category: Bence-Jones protein
Organism: Homo sapiens
Source: UniProt keyword, keyword

Members (4):
IGKV1-33, IGLC1, IGLC2, IGLC3